CD27: pathway-derived functional interactions
Reactome functional interaction network. Organism: Homo sapiens.

CD27 is functionally linked, without direction, to [same complex, shared input] CD70.